CALR: innate immunity interactions
Curated in InnateDB. Organism: Homo sapiens.

- CALR interacts with EGR1 (physical association; CALR dna). chromatin immunoprecipitation array, monocyte, peripheral blood, PMID 19374776
- CALR interacts with ELAVL1 (physical association; CALR rna). anti bait coimmunoprecipitation, epithelial cell, cervical cancer cell line, PMID 19322201
- CDK2 interacts with CALR (physical association). coimmunoprecipitation, embryonic stem cell line, PMID 21319273; affinity chromatography technology, PMID 21319273
- IL7R interacts with CALR (physical association). anti bait coimmunoprecipitation, CD4-positive helper T cell, PMID 20167604
- PDIA2 interacts with CALR (physical association). anti bait coimmunoprecipitation, monocyte, histiocytic lymphoma cell, PMID 21471526
- RNF2 interacts with CALR (physical association). anti bait coimmunoprecipitation, epithelial cell, prostate gland, PMID 24457600; affinity chromatography technology, PMID 24457600
- SUZ12 interacts with CALR (physical association). anti bait coimmunoprecipitation, epithelial cell, prostate gland, PMID 24457600; affinity chromatography technology, PMID 24457600